ACTN3: innate immunity interactions
Curated in InnateDB. Organism: Homo sapiens.

- ACTN3 interacts with ABI3 (physical association). two hybrid, PMID 25416956
- ACTN3 interacts with ACTN1 (physical association). two hybrid, PMID 25416956
- ACTN3 interacts with ACTN4 (physical association). two hybrid, PMID 25416956
- ACTN3 interacts with C1orf94 (physical association). two hybrid, PMID 25416956
- ACTN3 interacts with KCTD6 (physical association). two hybrid, PMID 25416956
- ACTN3 interacts with NEBL (physical association). two hybrid, PMID 25416956
- ACTN3 interacts with PLEKHG2 (physical association). two hybrid, PMID 25416956
- ACTN3 interacts with RNF111 (physical association). two hybrid, PMID 25416956
- ACTN3 interacts with SUMO1P1 (physical association). two hybrid, PMID 25416956
- REL interacts with ACTN3 (physical association). two hybrid, PMID 25416956
- TRAF1 interacts with ACTN3 (physical association). two hybrid, PMID 25416956
- TRAF2 interacts with ACTN3 (physical association). two hybrid, PMID 25416956